A KEGG ortholog group

[Functional classification]
- KEGG Orthology (KO) > Brite Hierarchies > Protein families: genetic information processing > Transcription factors
- Transcription factors > Prokaryotic type > Helix-turn-helix > TetR/AcrR family

This ortholog is TetR/AcrR family transcriptional regulator, repressor for uid operon.
KEGG ortholog K16138
Symbol: uidR

[Genes in model organisms]
- Escherichia coli K-12 MG1655: uidR

[Cross-references]
- COG: COG1309
